Hydrogen sulfide biosynthesis in Pseudomonas syringae pv. syringae (strain B728a)

Class: Sulfur metabolism

Sub-pathway: sulfite from sulfate
Step 1 of 3: Sulfate adenylyltransferase subunit 2, gene cysD (Psyr_4128), UniProt Q4ZNW4, EC 2.7.7.4
  sulfate + ATP + H(+) = adenosine 5'-phosphosulfate + diphosphate [RHEA:18133]
  Function: With CysN forms the ATP sulfurylase (ATPS) that catalyzes the adenylation of sulfate producing adenosine 5'-phosphosulfate (APS) and diphosphate, the first enzymatic step in sulfur assimilation pathway. APS synthesis involves the formation of a high-energy phosphoric-sulfuric acid anhydride bond driven by GTP hydrolysis by CysN coupled to ATP hydrolysis by CysD.
  Evidence for the pathway: by sequence model
